Organism: Homo sapiens
EC: 2.1.1.37

Function
Methylates CpG residues. Preferentially methylates hemimethylated DNA. Associates with DNA replication sites in S phase maintaining the methylation pattern in the newly synthesized strand, that is essential for epigenetic inheritance. Associates with chromatin during G2 and M phases to maintain DNA methylation independently of replication. It is responsible for maintaining methylation patterns established in development. DNA methylation is coordinated with methylation of histones. Mediates transcriptional repression by direct binding to HDAC2. In association with DNMT3B and via the recruitment of CTCFL/BORIS, involved in activation of BAG1 gene expression by modulating dimethylation of promoter histone H3 at H3K4 and H3K9.

Reactions catalysed
S-Adenosylmethionine + Glycine => S-Adenosylhomocysteine + Sarcosine

Enzyme or complex: DNA (cytosine-5)-methyltransferase 1 (DNMT1, UniProt P26358)